Pathway figure: Modified model of the HMA-induced viral mimicry in leukemic cells
Paper: Mechanisms of Action of Hypomethylating Agents: Endogenous Retroelements at the Epicenter. Chryssoula Kordella, et al. Front Oncol. 2021;11:650473. PMC7985079, F1
Text mining of the figure suggests these Homo sapiens genes: RNASEL, RNASE1, IRF7, IRF9, MAVS

Caption: Modified model of the HMA-induced viral mimicry in leukemic cells. (A) Treatment with DNA-methyltransferase inhibitors (DNMTis), such as azacytidine (AZA) and decitabine (DAC), reactivate repressed inverted-repeat Alus (IRAlus), leading to the formation of double-stranded RNAs (dsRNAs). The same agents upregulate the expression of the RNA-editing enzyme, ADAR1 (1). The pattern recognition receptor, MDA5, senses the dsRNAs located in the cytoplasm, leading to the aggregation of the mitochondrial antiviral-signaling protein (MAVS) and to the phosphorylation of interferon (IFN) regulatory factor 7 (IRF7). However, increased ADAR1 activity depletes dsRNAs and prevents the activation of MDA5 (2), whereas, it further inhibits the OAS/RNAse L apoptotic pathway (3). In the absence of ADAR1 upregulation, activated IRF7 translocates into the nucleus inducing the transcription of type-I and III IFN (4), which are then secreted into the tumor microenvironment (5) and bind to their receptors, causing the phosphorylation of signal transducer and activator of transcription (STAT) proteins (6). Activated STATs associate with the IRF9 and move into the nucleus (7), where they induce the expression of IFN-stimulated genes (ISGs) and the major histocompatibility complex (MHC) molecules (8) by increasing the ability of tumor cells to present tumor-associated antigens (TAAs). (B) The competence of HMAs to induce a viral mimicry state potentially depends on the level of cellular differentiation. The latter defines the permissiveness to IFN-mediated induction of ISGs and the degree of upregulation of ADAR1.
